Hsd17b7 (MGI:MGI:1330808)
Organism: Mus musculus
Type: Gene Ontology causal activity model

Annotated activities:
- Hsd17b7 has 3-beta-hydroxysteroid 3-dehydrogenase (NADP+) activity [PMID 12829805]
- Hsd17b7 acts causally upstream of or within cholesterol biosynthetic process [PMID 12829805]
Other statements:
- Hsd17b7 (located in endoplasmic reticulum) [PMID 12829805]